Organism: Homo sapiens

Regulation collected from pathway and interaction resources:
AR (Androgen receptor) regulates transcription of [this gene product] [HTRIdb; PMID 20610535]
hsa-miR-197-5p targets the mRNA of [this gene product] [miRTarBase; PMID 33049714]

Intercellular roles and location: intracellular, transmembrane

Target: PDZD8
Identifier: Q8NEN9
Protein name: PDZ domain-containing protein 8